CueR regulon
Colwellia psychrerythraea 34H, RegPrecise 3

Biological process: Copper resistance
Effector: Copper ion, (Cu+)
Regulator family: MerR
Regulator locus tag: CPS_1915
Regulog: CueR - Alteromonadales
Regulator type: Transcription factor
Regulation mode: activator (repressor)
Size: 2 genes in 1 operons
Method: comparative genomics reconstruction; positions are relative to the first gene's start codon

Regulated operons:
Operon copA-cueR
  Site: ACCTTACTACCGTGGTAAGCT at -65 (score 5)
  copA (CPS_1916): Copper-translocating P-type ATPase (EC 3.6.3.4)
  cueR (CPS_1915): Copper-responsive transcriptional regulator, MerR family
